hsa-miR-1295b-3p
Homo sapiens, miRTarBase

Content: experimentally tested microRNA to target interactions; genes are those of the organism named

Weak evidence from HITS-CLIP, PMID 23313552 (7):
KIAA1614, PDE4C, IGSF9B, TNIP3, ORAI2, WRN, PDHB

Weak evidence from HITS-CLIP, PMID 23824327 (12):
- VEZT (vezatin, adherens junctions transmembrane protein)
- CYP20A1 (cytochrome P450 family 20 subfamily A member 1)
- ICA1L (islet cell autoantigen 1 like)
- GINS2 (GINS complex subunit 2)
- TIMM8A (translocase of inner mitochondrial membrane 8A)
- FAT3 (FAT atypical cadherin 3)
- NUDCD2 (NudC domain containing 2)
- MOB1A (MOB kinase activator 1A)
- DPP9 (dipeptidyl peptidase 9)
- SLC35B4 (solute carrier family 35 member B4)
- SLU7 (spliceosome associated SLU7)
- PLPP3 (phospholipid phosphatase 3)

Weak evidence from PAR-CLIP, PMID 20371350 (5):
ATRAID, CADM2, GRPEL2, KLHL28, ZBED3

Weak evidence from PAR-CLIP, PMID 21572407 (4):
- CSRNP3 (cysteine and serine rich nuclear protein 3)
- RBBP6 (RB binding protein 6, ubiquitin ligase)
- DNAJA2 (DnaJ heat shock protein family (Hsp40) member A2)
- SAMD8 (sterile alpha motif domain containing 8)

Weak evidence from PAR-CLIP, PMID 22012620 (1):
- DCAF16 (DDB1 and CUL4 associated factor 16)

Weak evidence from PAR-CLIP, PMID 22100165 (7):
CTNNA3, EMC1, ENAM, HRH1, KCNH5, PLSCR1, ZNF514

Weak evidence from PAR-CLIP, PMID 22291592 (16):
AGBL3, CDK1, CLCN6, DOCK9, DPY19L1, FSTL1, GCK, MORN3, NEU3, PRMT3, RBM24, SLC1A5, SLC36A1, TDRP, TRIM73, TRIM74

Weak evidence from PAR-CLIP, PMID 23446348 (19):
A1CF, ARLN, CCDC30, COL8A1, COX19, DGKG, F2RL3, GGA2, MAP3K7, MFN1, SDHAF1, SLC25A15, SNRPB, TCF23, TMEM38A, TSLIG2, TSNARE1, TTLL12, XRN1

Weak evidence from PAR-CLIP, PMID 23592263 (5):
- LMNB2 (lamin B2)
- RAB5B (RAB5B, member RAS oncogene family)
- CLNS1A (chloride nucleotide-sensitive channel 1A)
- TMEM64 (transmembrane protein 64)
- TAGLN2 (transgelin 2)

Weak evidence from PAR-CLIP, PMID 23708386 (1):
TRADD

Weak evidence from PAR-CLIP, PMID 24398324 (2):
CAMSAP2, RPL37A

Weak evidence from PAR-CLIP, PMID 26701625 (2):
MAPK8IP3 YKT6

Weak evidence from PAR-CLIP, PMID 27292025 (3):
- FKTN (fukutin)
- ACOT9 (acyl-CoA thioesterase 9)
- POU4F1 (POU class 4 homeobox 1)
